4-vinylcyclohexene
Mus musculus, Comparative Toxicogenomics Database, MeSH C013733

4-vinylcyclohexene results in increased expression of protein:
- Cyp2e1 (PMID 9929517)
